Reaction: Outer Membrane Cytochrome c reduced (high potential) (MNXM146424) + vanadium(5+) (MNXM148557) = Outer Membrane Cytochrome c type oxidized (high potential) (MNXM146425) + vanadium(4+) (MNXM148556)
Not balanced or not checked.
Compounds:
- Outer Membrane Cytochrome c reduced (high potential) (MNXM146424; biggM:omchr)
- vanadium(5+) (MNXM148557; chebi:33003), V, charge 5, SMILES [V+5]
- Outer Membrane Cytochrome c type oxidized (high potential) (MNXM146425; biggM:omcho)
- vanadium(4+) (MNXM148556; chebi:33002), V, charge 4, SMILES [V+4]

The same reaction in each source database:
- BiGG: Outer Membrane Cytochrome c type oxidized (high potential) + Vanadium(IV) = Outer Membrane Cytochrome c reduced (high potential) + Vanadium(V)

Names: Vanadium(V) reductase

Source identifiers: BiGG VANCYT
MetaNetX MNXR105191
